# Cytochrome P450, family 3, subfamily A, polypeptide 5 (gene CYP3A5, UniProt Q3T047, BMDBP01481)

Organism: Bos taurus
Type: enzyme
General function: Secondary metabolites biosynthesis, transport and catabolism

## Associated metabolites
Heme